microRNA: hsa-miR-3133
Species: Homo sapiens
Database: miRTarBase
Content: experimentally tested microRNA to target interactions; genes are those of the organism named

Repressed targets with strong evidence (1):
- RNF146 (ring finger protein 146): Luciferase reporter assay, Western blotting, qRT-PCR, Immunoprecipitaion (IP), Immunohistochemistry (IHC), Immunofluorescence (site UAACCCAAAAUUCUCJUCAAAU); PMID 37555915

Weak evidence from HITS-CLIP, PMID 19536157 (7):
BLOC1S6 CLEC12B HHLA2 KIF6 PER2 SLC44A1 XRCC2

Weak evidence from HITS-CLIP, PMID 21572407 (1):
- HOXC4 (homeobox C4)

Weak evidence from HITS-CLIP, PMID 23313552 (8):
SEC24A, AVL9, MYO16, ZNF654, ATP2A2, CD164, PAK2, ITGB8

Weak evidence from HITS-CLIP, PMID 23824327 (17):
- CDC50B (cell division cycle 50 P4-ATPase accessory subunit B)
- GTPBP8 (GTP binding protein 8)
- DSEL (dermatan sulfate epimerase like)
- POFUT4 (protein O-fucosyltransferase 4)
- DNAJC21 (DnaJ heat shock protein family (Hsp40) member C21)
- FAM86C1P (family with sequence similarity 86 member C1, pseudogene)
- FRY (FRY microtubule binding protein)
- HAS2 (hyaluronan synthase 2)
- CD300LD-AS1 (CD300LD antisense RNA 1)
- ABCC9 (ATP binding cassette subfamily C member 9)
- CGGBP1 (CGG triplet repeat binding protein 1)
- ORAI1 (ORAI calcium release-activated calcium modulator 1)
- SRP19 (signal recognition particle 19)
- CEMIP2 (cell migration inducing hyaluronidase 2)
- SASH1 (SAM and SH3 domain containing 1)
- FBH1 (F-box DNA helicase 1)
- FAM117B (family with sequence similarity 117 member B)

Weak evidence from HITS-CLIP, PMID 27418678 (3):
- LDHA (lactate dehydrogenase A)
- SON (SON DNA and RNA binding protein)
- TTYH1 (tweety family member 1)

Weak evidence from PAR-CLIP, HITS-CLIP, PMID 21572407 (1):
AGO2

Weak evidence from PAR-CLIP, PMID 20371350 (24):
- LCLAT1 (lysocardiolipin acyltransferase 1)
- COX6A1 (cytochrome c oxidase subunit 6A1)
- CDV3 (CDV3 homolog)
- YY1 (YY1 transcription factor)
- BAAT (bile acid-CoA:amino acid N-acyltransferase)
- MATCAP2 (microtubule associated tyrosine carboxypeptidase 2)
- BICD2 (BICD cargo adaptor 2)
- MED4 (mediator complex subunit 4)
- SETD6 (SET domain containing 6, protein lysine methyltransferase)
- ZNF324B (zinc finger protein 324B)
- SLC30A7 (solute carrier family 30 member 7)
- GCC2 (GRIP and coiled-coil domain containing 2)
- PPP2CA (protein phosphatase 2 catalytic subunit alpha)
- ATM (ATM serine/threonine kinase)
- LBR (lamin B receptor)
- TNFRSF10A (TNF receptor superfamily member 10a)
- SDE2 (spliceosome associated SDE2)
- COX6A1P2 (COX6A1 pseudogene 2)
- PRECSIT (p53 regulated carcinoma associated Stat3 activating long intergenic non-protein coding transcript)
- NUP50 (nucleoporin 50)
- EXT1 (exostosin glycosyltransferase 1)
- SF1 (splicing factor 1)
- LIN28B (lin-28 RNA binding posttranscriptional regulator B)
- PANK3 (pantothenate kinase 3)

Weak evidence from PAR-CLIP, PMID 21572407 (16):
ACVR1, AIMP1, ASF1B, CC2D2A, FHIP2A, MAT2A, MYC, PDCD10, RGR, RORA, SIGLEC9, TRMT9B, VKORC1L1, YRDC, ZIC5, ZNF275

Weak evidence from PAR-CLIP, PMID 22012620 (24):
ERCC8, FBXO47, MFAP3L, DLGAP5, PGK1, HPSE, MAP3K9, ZNF699, CENPCP1, MYORG, ALG10B, CCSAP, PPIG, SLC12A7, IFTAP, PAK1, PRKD3, ZNF256, KRTAP13-2, LDHD, SLC28A1, ZNF333, ANKRD42, KLRD1

Weak evidence from PAR-CLIP, PMID 22100165 (19):
LAMA2, BDP1, AKR7A2, CDC73, ZWINT, TBC1D19, ZNF623, SEPTIN8, TMCC3, ANKRD26, FAM169A, EXOC5, GJB1, LRRC40, CEPT1, TLX3, TRIM59, ABHD2, GPC5

Weak evidence from PAR-CLIP, PMID 22291592 (3):
- DGAT2 (diacylglycerol O-acyltransferase 2)
- GPR26 (G protein-coupled receptor 26)
- INO80D (INO80 complex subunit D)

Weak evidence from PAR-CLIP, PMID 23446348 (25):
ACER3 ASGR2 BTLA CCDC149 FRK FTH1 GNL3L HNRNPC HNRNPU HSP90AA1 INTU KDELR1 KIF14 KRTAP5-6 NEXMIF NHSL3 PHIP RIMS3 SAMTOR SEZ6L SLC7A5 SMARCA5 SUGT1 TBK1 YES1

Weak evidence from PAR-CLIP, PMID 23592263 (22):
AP1G1, ATP6V1B2, B2M, DYRK3, EPHA2, FIGN, IPPK, KCTD15, LAPTM4A, MIGA2, POTED, RBPJ, SCD, SLC30A1, SMAD5, SNRNP27, SREK1IP1, TAOK1, TSC22D2, YWHAE, ZFHX3, ZNF426

Weak evidence from PAR-CLIP, PMID 24398324 (6):
- BTG2 (BTG anti-proliferation factor 2)
- HAT1 (histone acetyltransferase 1)
- MAPRE3 (microtubule associated protein RP/EB family member 3)
- RBFOX2 (RNA binding fox-1 homolog 2)
- SFT2D2 (SFT2 domain containing 2)
- VAV3 (vav guanine nucleotide exchange factor 3)

Weak evidence from PAR-CLIP, PMID 26701625 (4):
NAA40, SCGB2A2, MLF2, CHP1

Weak evidence from PAR-CLIP, PMID 27292025 (9):
LDLR UHMK1 DNAJB9 DCAF12 FOXN2 CXCL5 GMNN RCAN1 TPRG1L
